Frizzled-10 (gene FZD10, UniProt Q9ULW2, HMDBP07696, locus 12q24.33); also called CD350 antigen, Fz-10, FzE7, hFz10

Organism: Homo sapiens
Location: Membrane; Multi-pass membrane protein
General function: Involved in cell surface receptor linked signaling pathway
Specific function: Receptor for Wnt proteins. Most of frizzled receptors are coupled to the beta-catenin canonical signaling pathway, which leads to the activation of disheveled proteins, inhibition of GSK- 3 kinase, nuclear accumulation of beta-catenin and activation of Wnt target genes. A second signaling pathway involving PKC and calcium fluxes has been seen for some family members, but it is not yet clear if it represents a distinct pathway or if it can be integrated in the canonical pathway, as PKC seems to be required for Wnt-mediated inactivation of GSK-3 kinase. Both pathways seem to involve interactions with G-proteins. May be involved in transduction and intercellular transmission of polarity information during tissue morphogenesis and/or in differentiated tissues
Domains: Fz (PF01392), Frizzled (PF01534)

Associated metabolites
Calcium

Gene Ontology
Component: cell part; membrane
Function: transmembrane receptor activity; receptor activity; signal transducer activity; molecular transducer activity
Process: signaling; signaling pathway; cell surface receptor linked signaling pathway

References
PMID 15489334, PMID 10448064, PMID 9707618